Propylthiouracil
organism not stated, Comparative Toxicogenomics Database, MeSH D011441

Propylthiouracil binds to protein:
- TAS2R38 (PMID 22312435)

Propylthiouracil results in decreased activity of protein:
- TPO (PMID 6205111)
